Pathway figure: Probable mechanisms through which royal jelly (RJ) and its components extend lifespan
Paper: Royal Jelly and Its Components Promote Healthy Aging and Longevity: From Animal Models to Humans. Hiroshi Kunugi, et al. Int J Mol Sci. 2019 Oct;20(19):4662. PMC6802361, F3
Automatic matches of the figure's words to Caenorhabditis elegans gene names (unchecked): daf-16, sir-2.1, hcf-1, ftt-2, hsf-1, pha-4, let-23, lin-3, itr-1
Automatic matches of the figure's words to Mus musculus gene names (unchecked): tor, Hsf1, Egf

Caption: Probable mechanisms through which royal jelly (RJ) and its components extend lifespan. RJ reduces insulin/insulin-like growth factor-1 signaling (IIS), which heightens the activity of DAF-16—the C. elegans counterpart to the mammalian Forkhead Box O transcription factor (FOXO). Activation of DAF-16/FOXO promotes its translocation from the cytoplasm to the nucleus and fosters interactions with its associated transcriptional co-regulator proteins: host cell factor (HCF-1), sirtuin homologue (SIR-2.1), and FTT-2 (a 14-3-3 protein). This results in formation of protein complex inside cells and enhancement of the expression of multiple longevity promoting genes as well as regulation of downstream process of dietary restriction signaling (which lowers food-intake) and the mechanistic target of rapamycin (mTOR) pathway by extending the lifespan of the control unc-24/+ mutants. The interplay among several genes involved in IIS, mTOR, and dietary restriction signaling boosts key longevity-related cellular processes: DNA repair, autophagy, antioxidant activity, anti-inflammatory activity, stress resistance, and cell proliferation. On the other hand, RJ activates epidermal growth factor receptor (EGFR) signaling mainly by activating its receptor (LET-23). EGFR functions via downstream phospholipase C-γplc-3 and inositol-3-phosphate receptor itr-1 to upregulate elongation factors and chaperonins, which increase protein translation and proteasome activity—a mechanism that entails rebuilding cellular components; enhancement of cellular detoxification, ribosomal function, and muscle maintenance; and reduction of lipofuscin levels (age-pigments that accumulate during senescence).
